Regulator: beta-D-fructofuranose 1,6-bisphosphate(4-)
Type: small molecule
Organism: Homo sapiens
Identifier: CHEBI:32966

Targets:
- beta-D-fructofuranose 1,6-bisphosphate(4-) (small molecule) up-regulates the quantity of D-glyceraldehyde 3-phosphate(2-) (small molecule) as its precursor. PMID 16051738
- beta-D-fructofuranose 1,6-bisphosphate(4-) (small molecule) up-regulates the quantity of glycerone phosphate(2-) (small molecule) as its precursor. PMID 16051738
- beta-D-fructofuranose 1,6-bisphosphate(4-) (small molecule) up-regulates the quantity of β-D-fructose 6-phosphate (small molecule) as its precursor. PMID 30616754